SynGO synapse annotation of Gabra5
Organism: Rattus norvegicus
Type: Gene Ontology causal activity model
Rationale: GABAA alpha5 detection with immune EM. 11/9/2017 Pim - Nota that the large gold particles stain the GABA neurotransmitter molecule.. Experimental description: The tissue preparation, freeze substitution, and post-embedding immunogold labeling were done as reported previously (Riquelme et al., 2002; Charych et al. 2004a,b; Li et al. 2005a). Briefly, 35-70 day old Sprague Dawley rats were anesthetized as described above and perfused with 800 ml 4% paraformaldehyde and 0.5% glutaraldehyde in 0.1 M PB, pH 7.4 fixative. Vibratome sections, 300-500 μm-thick, were cryoprotected with 2 M sucrose and plunge-frozen in liquid propane cooled by liquid nitrogen (-186 °C).
Gene products: Gabra5

Annotated activities:
1. activity of Gabra5 [electron microscopy, immunodetection assay: PMID 16998906]
   occurs in: presynaptic membrane (part of GABA-ergic synapse (part of hippocampal formation)) [PMID 16998906]